The early phase transcriptome of bovine monocyte-derived macrophages infected with Staphylococcus aureus in vitro
The early phase transcriptome of bovine monocyte-derived macrophages infected with Staphylococcus aureus in vitro. Anna Monika Lewandowska-Sabat, et al. BMC Genomics. 2013;14:891-891. PMC3878444, F6

Hypothetical mechanism of alternative activation of macrophages in response to Staphylococcus aureus infection. Left panel – Staphylococcus aureus enters the macrophage through the Toll-like receptor 2 (TLR2)-dependent pathway that initiates nuclear factor kappa B (NFKB)-mediated temporal inflammatory response. Triggering receptor expressed on myeloid cells 1 (TREM1) synergizes with TLR2 that stimulates intracellular signals resulting in phagocytosis and production of proinflammatory cytokines. NFKB induces expression of co-stimulatory receptor tumor necrosis factor superfamily member 5 (CD40). After phagosomal escape into the cytosol Staphylococcus aureus peptidoglycan induces nucleotide-binding and oligomerization domain 2 (NOD2) expression that in turn triggers inflammation. The macrophage is induced to produce interleukin 4 (IL-4) and IL-13 as confirmed by our study. Right panel – hypothetical alternative activation pathway triggered by IL-4 and IL-13, likely a mechanism by which Staphylococcus aureus evades the host immune response. Alternatively activated macrophage produces anti-inflammatory IL-10, which inhibits classical macrophage activation. Caspase 1(CASP1); interleukin 4 receptor (IL-4R); interleukin 13 receptor (IL-13R); Janus kinase (JAK) and signal transducer and activator of transcription (STAT).

Possible Homo sapiens genes, matched automatically to the figure's text: TREM1, TLR2, CASP1, IL4R, CD40, NOD2
